Reduced_Th_Differentiation (GINsim logical model, repository sybila/biodivine-boolean-models) (part 4 of 4)

Model Generated by GINsim on February 22, 2010 8:25:36 AM CET, by removing the following nodes: IL12R, IL6R, GP130, IFNgR, IL2RG, IL12RB2, IFNGR1, NFkB, RUNX3, CD28, TCR, IL4RA, IL15R, IL21R, IL23R, smad3, IRF1, IL10RA, IL2RB, TGFbR, IL4R, IL15RA, IkB, IL10R, IL27R, IL27RA, IFNGR2, IL10RB, IL12RB1, IL6RA, IFNbR.

27_e, RORGT, IL6_e}; level 1 if active inputs are exactly {IL23_e, IL27_e, RORGT, IL6_e, STAT3}; level 1 if active inputs are exactly {IL23_e, IL27_e, RORGT, IL6_e, IL21}; level 1 if active inputs are exactly {IL23_e, IL27_e, RORGT, IL6_e, IL21, STAT3}; level 1 if active inputs are exactly {IL23_e, IL27_e, RORGT, IL6_e, IL23}; level 1 if active inputs are exactly {IL23_e, IL27_e, RORGT, IL6_e, IL23, STAT3}; level 1 if active inputs are exactly {IL23_e, IL27_e, RORGT, IL6_e, IL23, IL21}; level 1 if active inputs are exactly {IL23_e, IL27_e, RORGT, IL6_e, IL23, IL21, STAT3}; level 1 if active inputs are exactly {IL23_e, IL27_e, IL10_e, IL6_e}; level 1 if active inputs are exactly {IL23_e, IL27_e, IL10_e, IL6_e, STAT3}; level 1 if active inputs are exactly {IL23_e, IL27_e, IL10_e, IL6_e, IL21}; level 1 if active inputs are exactly {IL23_e, IL27_e, IL10_e, IL6_e, IL21, STAT3}; level 1 if active inputs are exactly {IL23_e, IL27_e, IL10_e, IL6_e, IL23}; level 1 if active inputs are exactly {IL23_e, IL27_e, IL10_e, IL6_e, IL23, STAT3}; level 1 if active inputs are exactly {IL23_e, IL27_e, IL10_e, IL6_e, IL23, IL21}; level 1 if active inputs are exactly {IL23_e, IL27_e, IL10_e, IL6_e, IL23, IL21, STAT3}; level 1 if active inputs are exactly {IL23_e, IL27_e, IL10_e, RORGT, IL6_e}; level 1 if active inputs are exactly {IL23_e, IL27_e, IL10_e, RORGT, IL6_e, STAT3}; level 1 if active inputs are exactly {IL23_e, IL27_e, IL10_e, RORGT, IL6_e, IL21}; level 1 if active inputs are exactly {IL23_e, IL27_e, IL10_e, RORGT, IL6_e, IL21, STAT3}; level 1 if active inputs are exactly {IL23_e, IL27_e, IL10_e, RORGT, IL6_e, IL23}; level 1 if active inputs are exactly {IL23_e, IL27_e, IL10_e, RORGT, IL6_e, IL23, STAT3}; level 1 if active inputs are exactly {IL23_e, IL27_e, IL10_e, RORGT, IL6_e, IL23, IL21}; level 1 if active inputs are exactly {IL23_e, IL27_e, IL10_e, RORGT, IL6_e, IL23, IL21, STAT3}; level 1 if active inputs are exactly {IL23_e, IL27_e, IL10, IL6_e}; level 1 if active inputs are exactly {IL23_e, IL27_e, IL10, IL6_e, STAT3}; level 1 if active inputs are exactly {IL23_e, IL27_e, IL10, IL6_e, IL21}; level 1 if active inputs are exactly {IL23_e, IL27_e, IL10, IL6_e, IL21, STAT3}; level 1 if active inputs are exactly {IL23_e, IL27_e, IL10, IL6_e, IL23}; level 1 if active inputs are exactly {IL23_e, IL27_e, IL10, IL6_e, IL23, STAT3}; level 1 if active inputs are exactly {IL23_e, IL27_e, IL10, IL6_e, IL23, IL21}; level 1 if active inputs are exactly {IL23_e, IL27_e, IL10, IL6_e, IL23, IL21, STAT3}; level 1 if active inputs are exactly {IL23_e, IL27_e, IL10, RORGT, IL6_e}; level 1 if active inputs are exactly {IL23_e, IL27_e, IL10, RORGT, IL6_e, STAT3}; level 1 if active inputs are exactly {IL23_e, IL27_e, IL10, RORGT, IL6_e, IL21}; level 1 if active inputs are exactly {IL23_e, IL27_e, IL10, RORGT, IL6_e, IL21, STAT3}; level 1 if active inputs are exactly {IL23_e, IL27_e, IL10, RORGT, IL6_e, IL23}; level 1 if active inputs are exactly {IL23_e, IL27_e, IL10, RORGT, IL6_e, IL23, STAT3}; level 1 if active inputs are exactly {IL23_e, IL27_e, IL10, RORGT, IL6_e, IL23, IL21}; level 1 if active inputs are exactly {IL23_e, IL27_e, IL10, RORGT, IL6_e, IL23, IL21, STAT3}; level 1 if active inputs are exactly {IL23_e, IL27_e, IL10, IL10_e, IL6_e}; level 1 if active inputs are exactly {IL23_e, IL27_e, IL10, IL10_e, IL6_e, STAT3}; level 1 if active inputs are exactly {IL23_e, IL27_e, IL10, IL10_e, IL6_e, IL21}; level 1 if active inputs are exactly {IL23_e, IL27_e, IL10, IL10_e, IL6_e, IL21, STAT3}; level 1 if active inputs are exactly {IL23_e, IL27_e, IL10, IL10_e, IL6_e, IL23}; level 1 if active inputs are exactly {IL23_e, IL27_e, IL10, IL10_e, IL6_e, IL23, STAT3}; level 1 if active inputs are exactly {IL23_e, IL27_e, IL10, IL10_e, IL6_e, IL23, IL21}; level 1 if active inputs are exactly {IL23_e, IL27_e, IL10, IL10_e, IL6_e, IL23, IL21, STAT3}; level 1 if active inputs are exactly {IL23_e, IL27_e, IL10, IL10_e, RORGT, IL6_e}; level 1 if active inputs are exactly {IL23_e, IL27_e, IL10, IL10_e, RORGT, IL6_e, STAT3}; level 1 if active inputs are exactly {IL23_e, IL27_e, IL10, IL10_e, RORGT, IL6_e, IL21}; level 1 if active inputs are exactly {IL23_e, IL27_e, IL10, IL10_e, RORGT, IL6_e, IL21, STAT3}; level 1 if active inputs are exactly {IL23_e, IL27_e, IL10, IL10_e, RORGT, IL6_e, IL23}; level 1 if active inputs are exactly {IL23_e, IL27_e, IL10, IL10_e, RORGT, IL6_e, IL23, STAT3}; level 1 if active inputs are exactly {IL23_e, IL27_e, IL10, IL10_e, RORGT, IL6_e, IL23, IL21}; level 1 if active inputs are exactly {IL23_e, IL27_e, IL10, IL10_e, RORGT, IL6_e, IL23, IL21, STAT3}; level 1 if active inputs are exactly {IL23_e, IL21_e, IL6_e}; level 1 if active inputs are exactly {IL23_e, IL21_e, IL6_e, STAT3}; level 1 if active inputs are exactly {IL23_e, IL21_e, IL6_e, IL21}; level 1 if active inputs are exactly {IL23_e, IL21_e, IL6_e, IL21, STAT3}; level 1 if active inputs are exactly {IL23_e, IL21_e, IL6_e, IL23}; level 1 if active inputs are exactly {IL23_e, IL21_e, IL6_e, IL23, STAT3}; level 1 if active inputs are exactly {IL23_e, IL21_e, IL6_e, IL23, IL21}; level 1 if active inputs are exactly {IL23_e, IL21_e, IL6_e, IL23, IL21, STAT3}; level 1 if active inputs are exactly {IL23_e, IL21_e, RORGT, IL6_e}; level 1 if active inputs are exactly {IL23_e, IL21_e, RORGT, IL6_e, STAT3}; level 1 if active inputs are exactly {IL23_e, IL21_e, RORGT, IL6_e, IL21}; level 1 if active inputs are exactly {IL23_e, IL21_e, RORGT, IL6_e, IL21, STAT3}; level 1 if active inputs are exactly {IL23_e, IL21_e, RORGT, IL6_e, IL23}; level 1 if active inputs are exactly {IL23_e, IL21_e, RORGT, IL6_e, IL23, STAT3}; level 1 if active inputs are exactly {IL23_e, IL21_e, RORGT, IL6_e, IL23, IL21}; level 1 if active inputs are exactly {IL23_e, IL21_e, RORGT, IL6_e, IL23, IL21, STAT3}; level 1 if active inputs are exactly {IL23_e, IL21_e, IL10_e, IL6_e}; level 1 if active inputs are exactly {IL23_e, IL21_e, IL10_e, IL6_e, STAT3}; level 1 if active inputs are exactly {IL23_e, IL21_e, IL10_e, IL6_e, IL21}; level 1 if active inputs are exactly {IL23_e, IL21_e, IL10_e, IL6_e, IL21, STAT3}; level 1 if active inputs are exactly {IL23_e, IL21_e, IL10_e, IL6_e, IL23}; level 1 if active inputs are exactly {IL23_e, IL21_e, IL10_e, IL6_e, IL23, STAT3}; level 1 if active inputs are exactly {IL23_e, IL21_e, IL10_e, IL6_e, IL23, IL21}; level 1 if active inputs are exactly {IL23_e, IL21_e, IL10_e, IL6_e, IL23, IL21, STAT3}; level 1 if active inputs are exactly {IL23_e, IL21_e, IL10_e, RORGT, IL6_e}; level 1 if active inputs are exactly {IL23_e, IL21_e, IL10_e, RORGT, IL6_e, STAT3}; level 1 if active inputs are exactly {IL23_e, IL21_e, IL10_e, RORGT, IL6_e, IL21}; level 1 if active inputs are exactly {IL23_e, IL21_e, IL10_e, RORGT, IL6_e, IL21, STAT3}; level 1 if active inputs are exactly {IL23_e, IL21_e, IL10_e, RORGT, IL6_e, IL23}; level 1 if active inputs are exactly {IL23_e, IL21_e, IL10_e, RORGT, IL6_e, IL23, STAT3}; level 1 if active inputs are exactly {IL23_e, IL21_e, IL10_e, RORGT, IL6_e, IL23, IL21}; level 1 if active inputs are exactly {IL23_e, IL21_e, IL10_e, RORGT, IL6_e, IL23, IL21, STAT3}; level 1 if active inputs are exactly {IL23_e, IL21_e, IL10, IL6_e}; level 1 if active inputs are exactly {IL23_e, IL21_e, IL10, IL6_e, STAT3}; level 1 if active inputs are exactly {IL23_e, IL21_e, IL10, IL6_e, IL21}; level 1 if active inputs are exactly {IL23_e, IL21_e, IL10, IL6_e, IL21, STAT3}; level 1 if active inputs are exactly {IL23_e, IL21_e, IL10, IL6_e, IL23}; level 1 if active inputs are exactly {IL23_e, IL21_e, IL10, IL6_e, IL23, STAT3}; level 1 if active inputs are exactly {IL23_e, IL21_e, IL10, IL6_e, IL23, IL21}; level 1 if active inputs are exactly {IL23_e, IL21_e, IL10, IL6_e, IL23, IL21, STAT3}; level 1 if active inputs are exactly {IL23_e, IL21_e, IL10, RORGT, IL6_e}; level 1 if active inputs are exactly {IL23_e, IL21_e, IL10, RORGT, IL6_e, STAT3}; level 1 if active inputs are exactly {IL23_e, IL21_e, IL10, RORGT, IL6_e, IL21}; level 1 if active inputs are exactly {IL23_e, IL21_e, IL10, RORGT, IL6_e, IL21, STAT3}; level 1 if active inputs are exactly {IL23_e, IL21_e, IL10, RORGT, IL6_e, IL23}; level 1 if active inputs are exactly {IL23_e, IL21_e, IL10, RORGT, IL6_e, IL23, STAT3}; level 1 if active inputs are exactly {IL23_e, IL21_e, IL10, RORGT, IL6_e, IL23, IL21}; level 1 if active inputs are exactly {IL23_e, IL21_e, IL10, RORGT, IL6_e, IL23, IL21, STAT3}; level 1 if active inputs are exactly {IL23_e, IL21_e, IL10, IL10_e, IL6_e}; level 1 if active inputs are exactly {IL23_e, IL21_e, IL10, IL10_e, IL6_e, STAT3}; level 1 if active inputs are exactly {IL23_e, IL21_e, IL10, IL10_e, IL6_e, IL21}; level 1 if active inputs are exactly {IL23_e, IL21_e, IL10, IL10_e, IL6_e, IL21, STAT3}; level 1 if active inputs are exactly {IL23_e, IL21_e, IL10, IL10_e, IL6_e, IL23}; level 1 if active inputs are exactly {IL23_e, IL21_e, IL10, IL10_e, IL6_e, IL23, STAT3}; level 1 if active inputs are exactly {IL23_e, IL21_e, IL10, IL10_e, IL6_e, IL23, IL21}; level 1 if active inputs are exactly {IL23_e, IL21_e, IL10, IL10_e, IL6_e, IL23, IL21, STAT3}; level 1 if active inputs are exactly {IL23_e, IL21_e, IL10, IL10_e, RORGT, IL6_e}; level 1 if active inputs are exactly {IL23_e, IL21_e, IL10, IL10_e, RORGT, IL6_e, STAT3}; level 1 if active inputs are exactly {IL23_e, IL21_e, IL10, IL10_e, RORGT, IL6_e, IL21}; level 1 if active inputs are exactly {IL23_e, IL21_e, IL10, IL10_e, RORGT, IL6_e, IL21, STAT3}; level 1 if active inputs are exactly {IL23_e, IL21_e, IL10, IL10_e, RORGT, IL6_e, IL23}; level 1 if active inputs are exactly {IL23_e, IL21_e, IL10, IL10_e, RORGT, IL6_e, IL23, STAT3}; level 1 if active inputs are exactly {IL23_e, IL21_e, IL10, IL10_e, RORGT, IL6_e, IL23, IL21}; level 1 if active inputs are exactly {IL23_e, IL21_e, IL10, IL10_e, RORGT, IL6_e, IL23, IL21, STAT3}; level 1 if active inputs are exactly {IL23_e, IL21_e, IL27_e, IL6_e}; level 1 if active inputs are exactly {IL23_e, IL21_e, IL27_e, IL6_e, STAT3}; level 1 if active inputs are exactly {IL23_e, IL21_e, IL27_e, IL6_e, IL21}; level 1 if active inputs are exactly {IL23_e, IL21_e, IL27_e, IL6_e, IL21, STAT3}; level 1 if active inputs are exactly {IL23_e, IL21_e, IL27_e, IL6_e, IL23}; level 1 if active inputs are exactly {IL23_e, IL21_e, IL27_e, IL6_e, IL23, STAT3}; level 1 if active inputs are exactly {IL23_e, IL21_e, IL27_e, IL6_e, IL23, IL21}; level 1 if active inputs are exactly {IL23_e, IL21_e, IL27_e, IL6_e, IL23, IL21, STAT3}; level 1 if active inputs are exactly {IL23_e, IL21_e, IL27_e, RORGT, IL6_e}; level 1 if active inputs are exactly {IL23_e, IL21_e, IL27_e, RORGT, IL6_e, STAT3}; level 1 if active inputs are exactly {IL23_e, IL21_e, IL27_e, RORGT, IL6_e, IL21}; level 1 if active inputs are exactly {IL23_e, IL21_e, IL27_e, RORGT, IL6_e, IL21, STAT3}; level 1 if active inputs are exactly {IL23_e, IL21_e, IL27_e, RORGT, IL6_e, IL23}; level 1 if active inputs are exactly {IL23_e, IL21_e, IL27_e, RORGT, IL6_e, IL23, STAT3}; level 1 if active inputs are exactly {IL23_e, IL21_e, IL27_e, RORGT, IL6_e, IL23, IL21}; level 1 if active inputs are exactly {IL23_e, IL21_e, IL27_e, RORGT, IL6_e, IL23, IL21, STAT3}; level 1 if active inputs are exactly {IL23_e, IL21_e, IL27_e, IL10_e, IL6_e}; level 1 if active inputs are exactly {IL23_e, IL21_e, IL27_e, IL10_e, IL6_e, STAT3}; level 1 if active inputs are exactly {IL23_e, IL21_e, IL27_e, IL10_e, IL6_e, IL21}; level 1 if active inputs are exactly {IL23_e, IL21_e, IL27_e, IL10_e, IL6_e, IL21, STAT3}; level 1 if active inputs are exactly {IL23_e, IL21_e, IL27_e, IL10_e, IL6_e, IL23}; level 1 if active inputs are exactly {IL23_e, IL21_e, IL27_e, IL10_e, IL6_e, IL23, STAT3}; level 1 if active inputs are exactly {IL23_e, IL21_e, IL27_e, IL10_e, IL6_e, IL23, IL21}; level 1 if active inputs are exactly {IL23_e, IL21_e, IL27_e, IL10_e, IL6_e, IL23, IL21, STAT3}; level 1 if active inputs are exactly {IL23_e, IL21_e, IL27_e, IL10_e, RORGT, IL6_e}; level 1 if active inputs are exactly {IL23_e, IL21_e, IL27_e, IL10_e, RORGT, IL6_e, STAT3}; level 1 if active inputs are exactly {IL23_e, IL21_e, IL27_e, IL10_e, RORGT, IL6_e, IL21}; level 1 if active inputs are exactly {IL23_e, IL21_e, IL27_e, IL10_e, RORGT, IL6_e, IL21, STAT3}; level 1 if active inputs are exactly {IL23_e, IL21_e, IL27_e, IL10_e, RORGT, IL6_e, IL23}; level 1 if active inputs are exactly {IL23_e, IL21_e, IL27_e, IL10_e, RORGT, IL6_e, IL23, STAT3}; level 1 if active inputs are exactly {IL23_e, IL21_e, IL27_e, IL10_e, RORGT, IL6_e, IL23, IL21}; level 1 if active inputs are exactly {IL23_e, IL21_e, IL27_e, IL10_e, RORGT, IL6_e, IL23, IL21, STAT3}; level 1 if active inputs are exactly {IL23_e, IL21_e, IL27_e, IL10, IL6_e}; level 1 if active inputs are exactly {IL23_e, IL21_e, IL27_e, IL10, IL6_e, STAT3}; level 1 if active inputs are exactly {IL23_e, IL21_e, IL27_e, IL10, IL6_e, IL21}; level 1 if active inputs are exactly {IL23_e, IL21_e, IL27_e, IL10, IL6_e, IL21, STAT3}; level 1 if active inputs are exactly {IL23_e, IL21_e, IL27_e, IL10, IL6_e, IL23}; level 1 if active inputs are exactly {IL23_e, IL21_e, IL27_e, IL10, IL6_e, IL23, STAT3}; level 1 if active inputs are exactly {IL23_e, IL21_e, IL27_e, IL10, IL6_e, IL23, IL21}; level 1 if active inputs are exactly {IL23_e, IL21_e, IL27_e, IL10, IL6_e, IL23, IL21, STAT3}; level 1 if active inputs are exactly {IL23_e, IL21_e, IL27_e, IL10, RORGT, IL6_e}; level 1 if active inputs are exactly {IL23_e, IL21_e, IL27_e, IL10, RORGT, IL6_e, STAT3}; level 1 if active inputs are exactly {IL23_e, IL21_e, IL27_e, IL10, RORGT, IL6_e, IL21}; level 1 if active inputs are exactly {IL23_e, IL21_e, IL27_e, IL10, RORGT, IL6_e, IL21, STAT3}; level 1 if active inputs are exactly {IL23_e, IL21_e, IL27_e, IL10, RORGT, IL6_e, IL23}; level 1 if active inputs are exactly {IL23_e, IL21_e, IL27_e, IL10, RORGT, IL6_e, IL23, STAT3}; level 1 if active inputs are exactly {IL23_e, IL21_e, IL27_e, IL10, RORGT, IL6_e, IL23, IL21}; level 1 if active inputs are exactly {IL23_e, IL21_e, IL27_e, IL10, RORGT, IL6_e, IL23, IL21, STAT3}; level 1 if active inputs are exactly {IL23_e, IL21_e, IL27_e, IL10, IL10_e, IL6_e}; level 1 if active inputs are exactly {IL23_e, IL21_e, IL27_e, IL10, IL10_e, IL6_e, STAT3}; level 1 if active inputs are exactly {IL23_e, IL21_e, IL27_e, IL10, IL10_e, IL6_e, IL21}; level 1 if active inputs are exactly {IL23_e, IL21_e, IL27_e, IL10, IL10_e, IL6_e, IL21, STAT3}; level 1 if active inputs are exactly {IL23_e, IL21_e, IL27_e, IL10, IL10_e, IL6_e, IL23}; level 1 if active inputs are exactly {IL23_e, IL21_e, IL27_e, IL10, IL10_e, IL6_e, IL23, STAT3}; level 1 if active inputs are exactly {IL23_e, IL21_e, IL27_e, IL10, IL10_e, IL6_e, IL23, IL21}; level 1 if active inputs are exactly {IL23_e, IL21_e, IL27_e, IL10, IL10_e, IL6_e, IL23, IL21, STAT3}; level 1 if active inputs are exactly {IL23_e, IL21_e, IL27_e, IL10, IL10_e, RORGT, IL6_e}; level 1 if active inputs are exactly {IL23_e, IL21_e, IL27_e, IL10, IL10_e, RORGT, IL6_e, STAT3}; level 1 if active inputs are exactly {IL23_e, IL21_e, IL27_e, IL10, IL10_e, RORGT, IL6_e, IL21}; level 1 if active inputs are exactly {IL23_e, IL21_e, IL27_e, IL10, IL10_e, RORGT, IL6_e, IL21, STAT3}; level 1 if active inputs are exactly {IL23_e, IL21_e, IL27_e, IL10, IL10_e, RORGT, IL6_e, IL23}; level 1 if active inputs are exactly {IL23_e, IL21_e, IL27_e, IL10, IL10_e, RORGT, IL6_e, IL23, STAT3}; level 1 if active inputs are exactly {IL23_e, IL21_e, IL27_e, IL10, IL10_e, RORGT, IL6_e, IL23, IL21}; level 1 if active inputs are exactly {IL23_e, IL21_e, IL27_e, IL10, IL10_e, RORGT, IL6_e, IL23, IL21, STAT3}; otherwise 0
   inputs: RORGT (activates), IL10_e (activates), STAT3 (activates), IL21_e (activates), IL21 (activates), IL10 (activates), IL6_e (activates), IL23 (activates), IL27_e (activates), IL23_e (activates)
- IL17: level 1 if active inputs are exactly {proliferation, STAT3, RORGT, NFAT, APC}; otherwise 0
   inputs: RORGT (activates), NFAT (activates), FOXP3 (inhibits), STAT3 (activates), proliferation (activates), APC (activates), STAT5 (inhibits), STAT1 (inhibits), STAT6 (inhibits)
- STAT4: level 1 if active inputs are exactly {STAT1, IL12_e}; otherwise 0
   inputs: GATA3 (inhibits), STAT1 (activates), STAT6 (inhibits), IL12_e (activates)
- IL2R: level 1 if active inputs are exactly {IL2}; level 2 if active inputs are exactly {IL2, IL2RA}; level 1 if active inputs are exactly {IL2_e}; level 1 if active inputs are exactly {IL2, IL2_e}; level 2 if active inputs are exactly {IL2RA, IL2_e}; level 2 if active inputs are exactly {IL2, IL2RA, IL2_e}; otherwise 0
   inputs: IL2_e (activates), IL2 (activates), IL2RA (activates)
- IL21: level 1 if active inputs are exactly {STAT3, proliferation, NFAT}; otherwise 0
   inputs: NFAT (activates), STAT3 (activates), proliferation (activates)
- IL10: level 1 if active inputs are exactly {NFAT, proliferation, GATA3}; level 1 if active inputs are exactly {GATA3, NFAT, proliferation, STAT3}; level 1 if active inputs are exactly {NFAT, proliferation, STAT3}; otherwise 0
   inputs: NFAT (activates), STAT3 (activates), GATA3 (activates), proliferation (activates)
- GATA3: level 1 if active inputs are exactly {GATA3}; level 1 if active inputs are exactly {STAT6, GATA3}; level 1 if active inputs are exactly {STAT6}; otherwise 0
   inputs: GATA3 (activates), STAT6 (activates), TBET (inhibits)
- proliferation: level 1 if active inputs are exactly {STAT5 (threshold 2)}; level 1 if active inputs are exactly {STAT5 (threshold 2), proliferation}; level 1 if active inputs are exactly {proliferation}; otherwise 0
   inputs: proliferation (activates), STAT5 (activates)
- STAT5: level 1 if active inputs are exactly {IL4}; level 1 if active inputs are exactly {IL2R (threshold 1)}; level 1 if active inputs are exactly {IL2R (threshold 1), IL4}; level 1 if active inputs are exactly {IL15_e}; level 1 if active inputs are exactly {IL2R (threshold 1), IL15_e}; level 1 if active inputs are exactly {IL2R (threshold 1), IL15_e, IL4}; level 1 if active inputs are exactly {IL15_e, IL4}; level 1 if active inputs are exactly {IL4_e}; level 1 if active inputs are exactly {IL4_e, IL15_e}; level 1 if active inputs are exactly {IL4_e, IL4}; level 1 if active inputs are exactly {IL4_e, IL15_e, IL4}; level 1 if active inputs are exactly {IL2R (threshold 1), IL4_e}; level 1 if active inputs are exactly {IL2R (threshold 1), IL4_e, IL15_e}; level 1 if active inputs are exactly {IL2R (threshold 1), IL4_e, IL4}; level 1 if active inputs are exactly {IL2R (threshold 1), IL4_e, IL15_e, IL4}; level 1 if active inputs are exactly {IL2R (threshold 1), STAT5 (threshold 2)}; level 1 if active inputs are exactly {IL15_e, STAT5 (threshold 2)}; level 1 if active inputs are exactly {IL2R (threshold 1), IL15_e, STAT5 (threshold 2)}; level 2 if active inputs are exactly {IL2R (threshold 2)}; level 2 if active inputs are exactly {IL2R (threshold 2), IL4}; level 2 if active inputs are exactly {IL2R (threshold 2), IL15_e}; level 2 if active inputs are exactly {IL2R (threshold 2), IL15_e, IL4}; level 2 if active inputs are exactly {IL2R (threshold 2), IL4_e}; level 2 if active inputs are exactly {IL2R (threshold 2), IL4_e, IL4}; level 2 if active inputs are exactly {IL2R (threshold 2), IL4_e, IL15_e}; level 2 if active inputs are exactly {IL2R (threshold 2), IL4_e, IL15_e, IL4}; level 2 if active inputs are exactly {IL4, STAT5 (threshold 2)}; level 2 if active inputs are exactly {IL4_e, STAT5 (threshold 2)}; level 2 if active inputs are exactly {IL4, IL2R (threshold 1), STAT5 (threshold 2)}; level 2 if active inputs are exactly {IL4, IL2R (threshold 2), STAT5 (threshold 2)}; level 2 if active inputs are exactly {IL2R (threshold 2), STAT5 (threshold 2)}; level 2 if active inputs are exactly {IL4, IL15_e, STAT5 (threshold 2)}; level 2 if active inputs are exactly {IL4, IL2R (threshold 1), IL15_e, STAT5 (threshold 2)}; level 2 if active inputs are exactly {IL2R (threshold 2), IL15_e, STAT5 (threshold 2)}; level 2 if active inputs are exactly {IL15_e, IL4_e, STAT5 (threshold 2)}; level 2 if active inputs are exactly {IL4, IL4_e, STAT5 (threshold 2)}; level 2 if active inputs are exactly {IL4, IL15_e, IL4_e, STAT5 (threshold 2)}; level 2 if active inputs are exactly {IL2R (threshold 1), IL4_e, STAT5 (threshold 2)}; level 2 if active inputs are exactly {IL2R (threshold 1), IL15_e, IL4_e, STAT5 (threshold 2)}; level 2 if active inputs are exactly {IL4, IL2R (threshold 1), IL4_e, STAT5 (threshold 2)}; level 2 if active inputs are exactly {IL4, IL2R (threshold 1), IL15_e, IL4_e, STAT5 (threshold 2)}; level 2 if active inputs are exactly {IL2R (threshold 2), IL4_e, STAT5 (threshold 2)}; level 2 if active inputs are exactly {IL2R (threshold 2), IL15_e, IL4_e, STAT5 (threshold 2)}; level 2 if active inputs are exactly {IL4, IL2R (threshold 2), IL15_e, IL4_e, STAT5 (threshold 2)}; level 2 if active inputs are exactly {IL4, IL2R (threshold 2), IL4_e, STAT5 (threshold 2)}; level 2 if active inputs are exactly {IL4, IL2R (threshold 2), IL15_e, STAT5 (threshold 2)}; otherwise 0
   inputs: IL2R (activates), IL2R (activates), STAT5 (activates), IL4_e (activates), IL15_e (activates), IL4 (activates)
- TGFB: level 1 if active inputs are exactly {FOXP3, proliferation, NFAT}; otherwise 0
   inputs: NFAT (activates), FOXP3 (activates), proliferation (activates)
- IFNG: level 1 if active inputs are exactly {proliferation, STAT4, NFAT}; level 1 if active inputs are exactly {proliferation, TBET, NFAT}; level 1 if active inputs are exactly {proliferation, STAT4, TBET, NFAT}; otherwise 0
   inputs: NFAT (activates), FOXP3 (inhibits), STAT3 (inhibits), STAT4 (activates), proliferation (activates), TBET (activates)
- STAT1: level 1 if active inputs are exactly {IFNG}; level 1 if active inputs are exactly {IL27_e}; level 1 if active inputs are exactly {IL27_e, IFNG}; level 1 if active inputs are exactly {IFNG_e}; level 1 if active inputs are exactly {IFNG_e, IFNG}; level 1 if active inputs are exactly {IL27_e, IFNG_e}; level 1 if active inputs are exactly {IL27_e, IFNG_e, IFNG}; level 1 if active inputs are exactly {IFNB_e}; level 1 if active inputs are exactly {IFNB_e, IFNG}; level 1 if active inputs are exactly {IFNB_e, IFNG_e}; level 1 if active inputs are exactly {IFNB_e, IFNG_e, IFNG}; level 1 if active inputs are exactly {IFNB_e, IL27_e}; level 1 if active inputs are exactly {IFNB_e, IL27_e, IFNG}; level 1 if active inputs are exactly {IFNB_e, IL27_e, IFNG_e}; level 1 if active inputs are exactly {IFNB_e, IL27_e, IFNG_e, IFNG}; otherwise 0
   inputs: IFNG (activates), IFNG_e (activates), IFNB_e (activates), IL27_e (activates)
- IL23: level 1 if active inputs are exactly {STAT3, proliferation, NFAT}; otherwise 0
   inputs: NFAT (activates), STAT3 (activates), proliferation (activates)
- IL2: level 1 if active inputs are exactly {NFAT}; level 1 if active inputs are exactly {STAT6, NFAT}; level 1 if active inputs are exactly {TBET, NFAT}; level 1 if active inputs are exactly {TBET, STAT6, NFAT}; level 1 if active inputs are exactly {STAT5, NFAT}; level 1 if active inputs are exactly {STAT5, TBET, NFAT}; level 1 if active inputs are exactly {NFAT, APC}; level 1 if active inputs are exactly {STAT6, NFAT, APC}; level 1 if active inputs are exactly {STAT5, NFAT, APC}; level 1 if active inputs are exactly {APC}; level 1 if active inputs are exactly {APC, STAT6}; level 1 if active inputs are exactly {STAT5, APC}; otherwise 0
   inputs: NFAT (activates), FOXP3 (inhibits), APC (regulates), STAT5 (inhibits), STAT6 (inhibits), TBET (inhibits)
- STAT6: level 1 if active inputs are exactly {IL4}; level 1 if active inputs are exactly {IL4_e}; level 1 if active inputs are exactly {IL4, IL4_e}; otherwise 0
   inputs: IL4_e (activates), IL4 (activates)
- IL2RA: level 1 if active inputs are exactly {STAT5, NFAT}; level 1 if active inputs are exactly {FOXP3, NFAT}; level 1 if active inputs are exactly {FOXP3, STAT5, NFAT}; level 1 if active inputs are exactly {NFAT, TGFB}; level 1 if active inputs are exactly {STAT5, NFAT, TGFB}; level 1 if active inputs are exactly {FOXP3, NFAT, TGFB}; level 1 if active inputs are exactly {FOXP3, STAT5, NFAT, TGFB}; level 1 if active inputs are exactly {NFAT, TGFB_e}; level 1 if active inputs are exactly {NFAT, TGFB_e, TGFB}; level 1 if active inputs are exactly {STAT5, NFAT, TGFB_e}; level 1 if active inputs are exactly {STAT5, NFAT, TGFB_e, TGFB}; level 1 if active inputs are exactly {FOXP3, NFAT, TGFB_e}; level 1 if active inputs are exactly {FOXP3, NFAT, TGFB_e, TGFB}; level 1 if active inputs are exactly {FOXP3, STAT5, NFAT, TGFB_e}; level 1 if active inputs are exactly {FOXP3, STAT5, NFAT, TGFB_e, TGFB}; level 1 if active inputs are exactly {NFAT, APC}; level 1 if active inputs are exactly {NFAT, APC, TGFB}; level 1 if active inputs are exactly {NFAT, APC, TGFB_e}; level 1 if active inputs are exactly {NFAT, APC, TGFB_e, TGFB}; level 1 if active inputs are exactly {STAT5, NFAT, APC}; level 1 if active inputs are exactly {STAT5, NFAT, APC, TGFB}; level 1 if active inputs are exactly {STAT5, NFAT, APC, TGFB_e}; level 1 if active inputs are exactly {STAT5, NFAT, APC, TGFB_e, TGFB}; level 1 if active inputs are exactly {FOXP3, NFAT, APC}; level 1 if active inputs are exactly {FOXP3, NFAT, APC, TGFB}; level 1 if active inputs are exactly {FOXP3, NFAT, APC, TGFB_e}; level 1 if active inputs are exactly {FOXP3, NFAT, APC, TGFB_e, TGFB}; level 1 if active inputs are exactly {FOXP3, STAT5, NFAT, APC}; level 1 if active inputs are exactly {FOXP3, STAT5, NFAT, APC, TGFB}; level 1 if active inputs are exactly {FOXP3, STAT5, NFAT, APC, TGFB_e}; level 1 if active inputs are exactly {FOXP3, STAT5, NFAT, APC, TGFB_e, TGFB}; otherwise 0
   inputs: NFAT (activates), FOXP3 (activates), APC (activates), STAT5 (activates), TGFB (activates), TGFB_e (activates)
- IL4: level 1 if active inputs are exactly {proliferation, GATA3, NFAT}; otherwise 0
   inputs: NFAT (activates), FOXP3 (inhibits), GATA3 (activates), proliferation (activates), STAT1 (inhibits), TBET (inhibits)
- TBET: level 1 if active inputs are exactly {TBET}; level 1 if active inputs are exactly {TBET, STAT1}; level 1 if active inputs are exactly {STAT1}; otherwise 0
   inputs: GATA3 (inhibits), STAT1 (activates), TBET (activates)